Pathway: isopentenyl diphosphate biosynthesis via DXP pathway
Organism: Pseudoalteromonas translucida (strain TAC 125)

Class: Isoprenoid biosynthesis

Sub-pathway: isopentenyl diphosphate from 1-deoxy-D-xylulose 5-phosphate
Step 2 of 6: 2-C-methyl-D-erythritol 4-phosphate cytidylyltransferase, gene ispD (PSHAa0684), UniProt Q3IDQ6, EC 2.7.7.60
  2-C-methyl-D-erythritol 4-phosphate + CTP + H(+) = 4-CDP-2-C-methyl-D-erythritol + diphosphate [RHEA:13429]
  Function: Catalyzes the formation of 4-diphosphocytidyl-2-C-methyl-D-erythritol from CTP and 2-C-methyl-D-erythritol 4-phosphate (MEP).
  Evidence for the pathway: by sequence model
Step 3 of 6: 4-diphosphocytidyl-2-C-methyl-D-erythritol kinase, gene ispE (PSHAa1055), UniProt Q3IK98, EC 2.7.1.148
  4-CDP-2-C-methyl-D-erythritol + ATP = 4-CDP-2-C-methyl-D-erythritol 2-phosphate + ADP + H(+) [RHEA:18437]
  Evidence for the pathway: by sequence model
Step 4 of 6: 2-C-methyl-D-erythritol 2,4-cyclodiphosphate synthase, gene ispF (PSHAa0685), UniProt Q3IDQ5, EC 4.6.1.12
  4-CDP-2-C-methyl-D-erythritol 2-phosphate = 2-C-methyl-D-erythritol 2,4-cyclic diphosphate + CMP [RHEA:23864]
  Cofactors: a divalent metal cation
  Function: Involved in the biosynthesis of isopentenyl diphosphate (IPP) and dimethylallyl diphosphate (DMAPP), two major building blocks of isoprenoid compounds. Catalyzes the conversion of 4-diphosphocytidyl-2-C-methyl-D-erythritol 2-phosphate (CDP-ME2P) to 2-C-methyl-D-erythritol 2,4-cyclodiphosphate (ME-CPP) with a corresponding release of cytidine 5-monophosphate (CMP).
  Evidence for the pathway: by sequence model
Step 5 of 6: 4-hydroxy-3-methylbut-2-en-1-yl diphosphate synthase (flavodoxin), gene ispG (PSHAb0138), UniProt Q3ICZ5, EC 1.17.7.3
  (2E)-4-hydroxy-3-methylbut-2-enyl diphosphate + oxidized [flavodoxin] + H2O + 2 H(+) = 2-C-methyl-D-erythritol 2,4-cyclic diphosphate + reduced [flavodoxin] [RHEA:43604]
  Cofactors: [4Fe-4S] cluster
  Evidence for the pathway: by sequence model
Step 6 of 6: 4-hydroxy-3-methylbut-2-enyl diphosphate reductase, gene ispH (PSHAa0921), UniProt Q3IE99, EC 1.17.7.4
  isopentenyl diphosphate + 2 oxidized [2Fe-2S]-[ferredoxin] + H2O = (2E)-4-hydroxy-3-methylbut-2-enyl diphosphate + 2 reduced [2Fe-2S]-[ferredoxin] + 2 H(+) [RHEA:24488]
  dimethylallyl diphosphate + 2 oxidized [2Fe-2S]-[ferredoxin] + H2O = (2E)-4-hydroxy-3-methylbut-2-enyl diphosphate + 2 reduced [2Fe-2S]-[ferredoxin] + 2 H(+) [RHEA:24825]
  Cofactors: [4Fe-4S] cluster
  Evidence for the pathway: by sequence model
